Curated chemical-gene interactions, Comparative Toxicogenomics Database
Organism: Mus musculus

Effects on cell and tissue processes:
- Dexamethasone inhibits the reaction [the compound affects regulation of cell population proliferation], in Embryo, Mammalian, Fibroblasts (PMID 2615355)
- the compound affects regulation of cell population proliferation, in Embryo, Mammalian, Fibroblasts (PMID 2615355)

Compound: ultroser SF (MeSH C052215)
